Pathway figure: Primary Cilium as a Complex Signaling Center
Paper: The Primary Cilium as a Complex Signaling Center. Nicolas F. Berbari, et al. Curr Biol. ;19(13):R526. PMC2814769, F5
Possible Homo sapiens genes, matched automatically to the figure's text: RHOA, CTNNB1, LRP6, LRP5, GSK3B, APC

Caption: The cilium/basal body may function as a regulatory switch to control the balance between the canonical and noncanonical Wnt pathways. In the canonical pathway (A, left), a Wnt ligand binds to the co-receptors Frizzled and LRP. This inhibits the activity of the β-catenin destruction complex possibly through the Dishevelled (Dvl) protein and leads to stabilization of β-catenin., which accumulates in the nucleus and with LEF and TCF activates target genes. In the noncanonical pathway (A, right), Wnt binds to a frizzled receptor, independent of LRP. This activates a membrane form of Dvl which regulates downstream targets. The noncanonical Wnt signal activates Inversin, which resides in multiple locations in the cell including the cilium or at the base of the cilium. Inversin induces the degradation of cytoplasmic but not the membrane form of Dvl. In a ciliated cell (A), both the canonical and noncanonical pathways are operative and the strength of the canonical pathway (A right) is thought to be influenced by the noncanonical Wnt pathway (A, left). In the absence of cilia (B), the model would suggest that noncanonical pathway is unable to efficiently antagonize the activity of the canonical.
